# Poststerone
KEGG compound C08837
Also called: (2beta,3beta,5beta)-2,3,14-Trihydroxypregn-7-ene-6,20-dione

Properties:
  Formula: C21H30O5
  Exact mass: 362.2093
  Mol weight: 362.46

Classification:
  Lipids > ST  Sterol lipids > ST02 Steroids > ST0203 C21 steroids (gluco/mineralocorticoids, progestogins) and derivatives
  Phytochemical compounds > Terpenoids > Steroids > Pregnane

Cross-references:
  CAS: 10162-99-9
  PubChem: 11030
  ChEBI: 27709
  LIPIDMAPS: LMST02030165
  KNApSAcK: C00003669
  NIKKAJI: J15.595K
